Signed pathway graph from BioCarta. Organism: Homo sapiens.

Importin-alpha/Importin-beta is a complex of Importin-alpha/Importin-beta/NuMA/Tpx2
RCC1 activates or gives rise to (+) Ran/GTP
RanGAP/RanBP1/RanBP2 activates or gives rise to (+) Ran/GDP
NuMA/Tpx2/Hklp2 is a complex of KIF15, NuMA/Tpx2
NuMA/Tpx2/Hklp2 activates or gives rise to (+) STK6
NuMA/Tpx2/Hklp2 promotes (+) mitotic spindle organization (process)
STK6 promotes (+) mitotic spindle organization (process)
Ran/GTP activates or gives rise to (+) Ran/GDP
Ran/GDP activates or gives rise to (+) Ran/GTP
NuMA/Tpx2 is a complex of Ran/GTP, Importin-alpha/Importin-beta/NuMA/Tpx2

Genes (3): AURKA, KIF15, RCC1

Pathway: role of ran in mitotic spindle regulation